mannitol degradation II

Organism: Arabidopsis thaliana
Source: AraCyc PMN 17

Identifier: PWY-3861
Pathway class: mannitol degradation
Linked pathways: β-D-fructofuranose 6-phosphate -> glycolysis II (from fructose 6-phosphate)
References: PMID 11725947

Summary:
Of the ten existing hexitols (allitol, D-altritol, L-altritol, D-sorbitol, L-sorbitol, D-mannitol, L-mannitol, D-Iditol, L-iditol and galactitol) only three occur naturally - D-mannitol, D-sorbitol (also known as D-glucitol), and galactitol (owing to symmetry, D- and L-galactitol are identical). D-mannitol is the most abundant polyol in nature, and is found in bacteria, fungi, algae, lichens and vascular plants. Many higher plants are known to contain mannitol. In several plant species (including Apium graveolens (celery), Ligustrum vulgare L. (privet), Fraxinus Americana L. (white ash), and Syringa vulgaris L. (lilac)mannitol is a major photoassimilate that is translocated through the phloem and stored in various sink tissues. Mannitol is thought to serve as a C storage compound or for storage of reducing power due to its capacity to be oxidized to its respective aldose or ketose sugar in a process that generates NADH [PMID 1416989], thus giving a higher net ATP yield than the catabolism of an equal amount of sucrose. In vascular plants, mannitol is oxidized directly to mannose by the catalytic activity of NAD-dependent mannitol dehydrogenase (MTD; to date, the best characterized enzyme of the pathway [PMID 11725947]), a 1-oxidoreductase. This enzyme differs from microbial mannitol dehydrogenases (EC 1.1.1.67), which are 2-oxidoreductases converting mannitol or mannitol-1-phosphate to fructose or fructose-6-phosphate, respectively. MTD catalyzes the first committed step of translocated mannitol to the central metabolism.

Reaction steps:
1. NAD+ + D-mannitol => aldehydo-D-mannose + H+ + NADH (EC 1.1.1.255; 1.1.1.255-RXN)
   no enzyme is linked to this step in the database
2. aldehydo-D-mannose <=> D-mannopyranose (RXN-14500; spontaneous)
3. D-mannopyranose + ATP => D-mannopyranose 6-phosphate + ADP + H+ (EC 2.7.1.7; MANNKIN-RXN)
   no enzyme is linked to this step in the database
4. D-mannopyranose 6-phosphate <=> β-D-fructofuranose 6-phosphate (EC 5.3.1.8; MANNPISOM-RXN)
   enzyme: mannose-6-phosphate isomerase, encoded by AT1G67070, AT3G02570

Genes (2): DIN9, MEE31
